RHEA:32127: L-proline cis-4-hydroxylase

Enzyme classification: EC 1.14.11.56, L-proline cis-4-hydroxylase
Equation: L-proline + 2-oxoglutarate + O2 = cis-4-hydroxy-L-proline + succinate + CO2
Left side:
- L-proline [L-proline zwitterion]: CHEBI:60039; formula C5H9NO2, charge 0; SMILES O=C([O-])[C@@H]1CCC[NH2+]1
- 2-oxoglutarate [2-oxoglutarate(2−)]: CHEBI:16810; formula C5H4O5, charge -2; SMILES O=C([O-])CCC(=O)C(=O)[O-]
- O2 [dioxygen]: CHEBI:15379; formula O2, charge 0; SMILES O=O
Right side:
- cis-4-hydroxy-L-proline [cis-4-hydroxy-L-proline zwitterion]: CHEBI:63727; formula C5H9NO3, charge 0; SMILES O=C([O-])[C@@H]1C[C@H](O)C[NH2+]1
- succinate [succinate(2−)]: CHEBI:30031; formula C4H4O4, charge -2; SMILES O=C([O-])CCC(=O)[O-]
- CO2 [carbon dioxide]: CHEBI:16526; formula CO2, charge 0; SMILES O=C=O
Reaction SMILES (left to right): O=C([O-])[C@@H]1CCC[NH2+]1.O=C([O-])CCC(=O)C(=O)[O-].O=O>>O=C([O-])[C@@H]1C[C@H](O)C[NH2+]1.O=C([O-])CCC(=O)[O-].O=C=O
Status: approved, chemically balanced.
Cross-references: MetaCyc RXN-14244

Enzymes curated in Swiss-Prot (2 proteins, 2 organisms):
- Mesorhizobium japonicum (strain LMG 29417 / CECT 9101 / MAFF 303099) (Mesorhizobium loti (strain MAFF 303099)): mlr6283, L-proline cis-4-hydroxylase (Q989T9; experimental; PMID:19133227)
- Rhizobium meliloti (strain 1021) (Ensifer meliloti) (Sinorhizobium meliloti): R03107, L-proline cis-4-hydroxylase (Q92LF6; experimental; PMID:19133227)

Literature: PMID:19133227
